MNXR177608: alditol oxidase

Reaction: Alditols + O2 = Aldoses + H2O2
Not balanced or not checked.
Compounds:
- Alditols (MNXM491165; seedM:cpd22321), C2H5O2*, charge 0, SMILES [*]C(O)CO
- O2 (MNXM735438; chebi:15379), O2, charge 0, SMILES O=O
- Aldoses (MNXM491171; seedM:cpd22323), C2H3O2*, charge 0, SMILES [*]C(O)C=O
- H2O2 (MNXM732620; chebi:16240), H2O2, charge 0, SMILES [H]OO[H]
EC numbers: 1.1.3.41 (alditol oxidase)

The same reaction in each source database:
- ModelSEED rxn25940 (alditol oxidase; AldO; RXN-9926.c; alditol:oxygen oxidoreductase; xylitol oxidase; xylitol:oxygen oxidoreductase): O2 + Alditols = H2O2 + Aldoses
